Riboflavin biosynthesis in Paraburkholderia xenovorans (strain LB400)

Class: Cofactor biosynthesis

Sub-pathway: riboflavin from 2-hydroxy-3-oxobutyl phosphate and 5-amino-6-(D-ribitylamino)uracil
Step 1 of 2: 6,7-dimethyl-8-ribityllumazine synthase, gene ribH (Bxeno_A3515), UniProt Q13V36, EC 2.5.1.78
  (2S)-2-hydroxy-3-oxobutyl phosphate + 5-amino-6-(D-ribitylamino)uracil = 6,7-dimethyl-8-(1-D-ribityl)lumazine + phosphate + 2 H2O + H(+) [RHEA:26152]
  Evidence for the pathway: by sequence model
